16beta-Hydroxycycloartenol <=> 6alpha,16beta-Dihydroxycycloartenol
KEGG reaction R13801

Equation:
16beta-Hydroxycycloartenol <=> 6alpha,16beta-Dihydroxycycloartenol
